tetrahydroxynaphthalene reductase
KEGG ortholog K17739
Symbol: THNR
EC: 1.1.1.252

[Reactions catalysed]
  Scytalone + NADP+ <=> 1,3,6,8-Naphthalenetetrol + NADPH + H+ (R02906)

[Functional classification]
  KEGG Orthology (KO) > Not Included in Pathway or Brite > Unclassified: metabolism > Enzymes with EC numbers
  Enzymes > 1. Oxidoreductases > 1.1  Acting on the CH-OH group of donors > 1.1.1  With NAD+ or NADP+ as acceptor > 1.1.1.252  tetrahydroxynaphthalene reductase

[Cross-references]
  GO: 0047039

[References]
  Vidal-Cros A et al. Polyhydroxynaphthalene reductase involved in melanin biosynthesis in Magnaporthe grisea. Purification, cDNA cloning and sequencing. Eur J Biochem 219:985-92 (1994) PMID:8112349
